MNXR201051: reaction in the MetaNetX namespace

Reaction: a fatty acyl-[ACP] (MNXM1090837) + a 1,2-diacylglycerol (MNXM738568) = holo-[ACP] (MNXM1091285) + a triacylglycerol (MNXM732992)
Not balanced or not checked.
Compounds:
- a fatty acyl-[ACP] (MNXM1090837; rheaG:14125)
- a 1,2-diacylglycerol (MNXM738568; chebi:49172), C5H6O5*2, charge 0, SMILES [*]C(=O)OCC(CO)OC([*])=O
- holo-[ACP] (MNXM1091285; rheaG:9685)
- a triacylglycerol (MNXM732992; chebi:17855), C6H5O6*3, charge 0, SMILES [*]C(=O)OCC(COC([*])=O)OC([*])=O

The same reaction in each source database:
- Rhea 68124: a fatty acyl-[ACP] + a 1,2-diacylglycerol = a triacylglycerol + holo-[ACP]
